iECDH10B_1368: Inorganic Ion Transport and Metabolism
Organism: Escherichia coli str. K-12 substr. DH10B
117 reactions and 79 genes.

reaction | equation | compartment | EC | gene rule | PMID
AGt3: Silver transport out via proton antiport | Silver [cytosol] + H+ [extracellular space] => Silver [extracellular space] + H+ [cytosol] | several | - | cusC [ECDH10B_0530] and cusF [ECDH10B_0531] and cusB [ECDH10B_0532] and cusA [ECDH10B_0533] | -
ARBTNR1: Aerobactin reductase | 2 Aerobactin + FADH2 => 2 Aerobactin minus Fe3 + FAD + 2 Fe2+ + 2 H+ | cytosol | - | - | -
ARBTNtpp: Aerobactin secretion (to periplasm) | Aerobactin minus Fe3 [cytosol] + H+ [periplasm] => Aerobactin minus Fe3 [periplasm] + H+ [cytosol] | several | - | - | -
FE2t3pp: Iron (Fe+2) transport out via proton antiport (periplasm) | Fe2+ [cytosol] + H+ [periplasm] => Fe2+ [periplasm] + H+ [cytosol] | several | - | fieF [ECDH10B_4104] | -
FE2abcpp: Iron (II) transport via ABC system (periplasm) | ATP [cytosol] + Fe2+ [periplasm] + H2O [cytosol] => ADP [cytosol] + Fe2+ [cytosol] + H+ [cytosol] + Phosphate [cytosol] | several | - | feoB [ECDH10B_3584] | -
FE2t2pp: Iron (II) transport in via proton symport (periplasm) | Fe2+ [periplasm] + H+ [periplasm] => Fe2+ [cytosol] + H+ [cytosol] | several | - | mntH [ECDH10B_2556] | -
FE2tpp: Iron (+2) transport in via permease (no H+) | Fe2+ [periplasm] => Fe2+ [cytosol] | several | - | zupT [ECDH10B_3214] | -
FEROpp: Ferroxidase | 4 Fe2+ + 4 H+ + O2 => 4 Iron (Fe3+) + 2 H2O | periplasm | 1.16.3.1 | cueO [ECDH10B_0103] | -
FE3abcpp: Iron (III) transport via ABC system (periplasm to cytoplasm) | ATP [cytosol] + Iron (Fe3+) [periplasm] + H2O [cytosol] => ADP [cytosol] + Iron (Fe3+) [cytosol] + H+ [cytosol] + Phosphate [cytosol] | several | 3.6.3.30 | - | -
ARBTNR2: Aerobactin reductase | 2 Aerobactin + Reduced FMN => 2 Aerobactin minus Fe3 + 2 Fe2+ + FMN + 2 H+ | cytosol | - | - | -
ARBTNR3: Aerobactin reductase | 2 Aerobactin + Reduced riboflavin => 2 Aerobactin minus Fe3 + 2 Fe2+ + 2 H+ + Riboflavin | cytosol | - | - | -
ARBTNexs: Aerobactin Fe-loading reaction (spontaneous) | Aerobactin minus Fe3 + Iron (Fe3+) => Aerobactin | extracellular space | - | none (spontaneous) | -
CA2t3pp: Calcium (Ca+2) transport out via proton antiport (periplasm) | Calcium [cytosol] + H+ [periplasm] => Calcium [periplasm] + H+ [cytosol] | several | - | chaA [ECDH10B_1275] | -
CAt6pp: Calcium / sodium antiporter (1:1) | Calcium [cytosol] + Sodium [periplasm] <=> Calcium [periplasm] + Sodium [cytosol] | several | - | yrbG [ECDH10B_3370] | -
CLt3_2pp: Chloride transport out via proton antiport (2:1) (periplasm) | 2 Chloride [periplasm] + H+ [cytosol] => 2 Chloride [cytosol] + H+ [periplasm] | several | - | clcA [ECDH10B_0135] or clcB [ECDH10B_1725] | -
CPGNR1: Coprogen(Fe(III)) reductase | 2 Coprogen + FADH2 => 2 Coprogen unloaded (no Fe(III)) + FAD + 2 Fe2+ + 2 H+ | cytosol | - | - | -
CPGNUtpp: Coprogen unloaded secretion | Coprogen unloaded (no Fe(III)) [cytosol] + H+ [periplasm] => Coprogen unloaded (no Fe(III)) [periplasm] + H+ [cytosol] | several | - | - | -
CPGNUtex: Coprogen unloaded secretion (extracellular) | Coprogen unloaded (no Fe(III)) [periplasm] + H+ [periplasm] => Coprogen unloaded (no Fe(III)) [extracellular space] + H+ [cytosol] | several | - | - | -
CPGNexs: Coprogen Fe-loading reaction (spontaneaous) | Coprogen unloaded (no Fe(III)) + Iron (Fe3+) => Coprogen | extracellular space | - | none (spontaneous) | -
CPGNR2: Coprogen(Fe(III)) reductase | 2 Coprogen + Reduced FMN => 2 Coprogen unloaded (no Fe(III)) + 2 Fe2+ + FMN + 2 H+ | cytosol | - | - | -
CPGNR3: Coprogen(Fe(III)) reductase | 2 Coprogen + Reduced riboflavin => 2 Coprogen unloaded (no Fe(III)) + 2 Fe2+ + 2 H+ + Riboflavin | cytosol | - | - | -
CU1abcpp: Copper (Cu +1) ABC transporter (periplasm) | ATP [cytosol] + Cu+ [cytosol] + H2O [cytosol] => ADP [cytosol] + Cu+ [periplasm] + H+ [cytosol] + Phosphate [cytosol] | several | 3.6.3.54 | copA [ECDH10B_0441] | -
CU1Opp: Cuprous Oxidase (Cu+1) | 4 Cu+ + 4 H+ + O2 => 4 Copper + 2 H2O | periplasm | 1.16.3 | cueO [ECDH10B_0103] | -
CU2tpp: Copper transport in via permease (no H+) | Copper [periplasm] => Copper [cytosol] | several | - | zupT [ECDH10B_3214] | -
CU2abcpp: Copper (Cu+2) ABC transporter (periplasm) | ATP [cytosol] + Copper [cytosol] + H2O [cytosol] => ADP [cytosol] + Copper [periplasm] + H+ [cytosol] + Phosphate [cytosol] | several | 3.6.3.4 | zntA [ECDH10B_3643] | -
CYANSTpp: Cyanide sulfurtransferase (periplasmic) | Hydrogen cyanide + Thiosulfate => H+ + Sulfite + Thiocyanate | periplasm | 2.8.1.1 | pspE [ECDH10B_1425] | -
FDMO: FMNH2-dependent monooxygenase | Reduced FMN + Isethionic acid + O2 => FMN + Glycolaldehyde + H2O + H+ + Sulfite | cytosol | 1.14.14.5 | ssuD [ECDH10B_1005] | -
FDMO2: FMNH2-dependent monooxygenase (methanesulfonate) | Reduced FMN + Methanesulfonate + O2 => Formaldehyde + FMN + H2O + H+ + Sulfite | cytosol | 1.14.14.34, 1.14.14.5 | ssuD [ECDH10B_1005] | -
FDMO3: FMNH2-dependent monooxygenase (ethanesulfonate) | Ethanesulfonate + Reduced FMN + O2 => Acetaldehyde + FMN + H2O + H+ + Sulfite | cytosol | - | ssuD [ECDH10B_1005] | -
FDMO4: FMNH2-dependent monooxygenase (butanesulfonate) | Butanesulfonate + Reduced FMN + O2 => Butanal + FMN + H2O + H+ + Sulfite | cytosol | 1.14.14.5 | ssuD [ECDH10B_1005] | -
FDMO6: FMNH2-dependent monooxygenase (sulfoacetate) | Reduced FMN + O2 + Sulfoacetate => FMN + Glyoxylate + H2O + H+ + Sulfite | cytosol | - | ssuD [ECDH10B_1005] | -
FE3DCITabcpp: Iron transport from ferric-dicitrate via ABC system (periplasm) | ATP [cytosol] + Fe(III)dicitrate [periplasm] + H2O [cytosol] => ADP [cytosol] + 2 Citrate [cytosol] + Iron (Fe3+) [cytosol] + H+ [cytosol] + Phosphate [cytosol] | several | - | fecB [ECDH10B_4488] and fecC [ECDH10B_4487] and fecD [ECDH10B_4486] and fecE [ECDH10B_4485] | -
FE3DHBZSabcpp: Ferric 2,3-dihydroxybenzoylserine transport via ABC system (periplasm) | ATP [cytosol] + Ferric 2,3-dihydroxybenzoylserine [periplasm] + H2O [cytosol] => ADP [cytosol] + Ferric 2,3-dihydroxybenzoylserine [cytosol] + H+ [cytosol] + Phosphate [cytosol] | several | - | fepB [ECDH10B_0552] and fepC [ECDH10B_0548] and fepD [ECDH10B_0550] and fepG [ECDH10B_0549] | -
FE3DHBZR: Release of Fe(III) from ferric 2,3-dihydroxybenzoylserine | Ferric 2,3-dihydroxybenzoylserine => 2,3-dihydroxybenzoylserine + Iron (Fe3+) | cytosol | - | - | -
FE3HOXabcpp: Ferric-dicitrate transport via ABC system (periplasm) | ATP [cytosol] + Fe(III)hydroxamate [periplasm] + H2O [cytosol] => ADP [cytosol] + Fe(III)hydroxamate [cytosol] + H+ [cytosol] + Phosphate [cytosol] | several | - | fhuB [ECDH10B_0133] and fhuC [ECDH10B_0131] and fhuD [ECDH10B_0132] | -
FE3HOXR1: Fe(III)hydroxamate reductase | FADH2 + 2 Fe(III)hydroxamate => FAD + 2 Fe2+ + 2 Fe(III)hydoxamate, unloaded + 2 H+ | cytosol | - | - | -
FE3HOXUtex: Fe(III)hydroxamate unloaded secretion | Fe(III)hydoxamate, unloaded [cytosol] + H+ [periplasm] => Fe(III)hydoxamate, unloaded [periplasm] + H+ [cytosol] | several | - | - | -
FE3HOXUtpp: Fe(III)hydroxamate unloaded secretion (extracellular) | Fe(III)hydoxamate, unloaded [periplasm] + H+ [periplasm] => Fe(III)hydoxamate, unloaded [extracellular space] + H+ [cytosol] | several | - | - | -
FE3HOXexs: Fe(III) hydroxamate Fe-loading reaction (spontaneaous) | Iron (Fe3+) + Fe(III)hydoxamate, unloaded => Fe(III)hydroxamate | extracellular space | - | none (spontaneous) | -
FE3HOXR2: Fe(III)hydroxamate reductase | 2 Fe(III)hydroxamate + Reduced FMN => 2 Fe2+ + 2 Fe(III)hydoxamate, unloaded + FMN + 2 H+ | cytosol | - | - | -
FE3HOXR3: Fe(III)hydroxamate reductase | 2 Fe(III)hydroxamate + Reduced riboflavin => 2 Fe2+ + 2 Fe(III)hydoxamate, unloaded + 2 H+ + Riboflavin | cytosol | - | - | -
FECRMabcpp: Ferrichrome transport via ABC system (periplasm) | ATP [cytosol] + Ferrichrome [periplasm] + H2O [cytosol] => ADP [cytosol] + Ferrichrome [cytosol] + H+ [cytosol] + Phosphate [cytosol] | several | 3.6.3.34 | fhuB [ECDH10B_0133] and fhuC [ECDH10B_0131] and fhuD [ECDH10B_0132] | -
FECRMR1: Ferrichrome reductase | FADH2 + 2 Ferrichrome => FAD + 2 Fe2+ + 2 Ferrichrome minus Fe(III) + 2 H+ | cytosol | - | - | -
FECRMUtpp: Ferrichrome (minus Fe) secretion (to periplasm) | Ferrichrome minus Fe(III) [cytosol] + H+ [periplasm] => Ferrichrome minus Fe(III) [periplasm] + H+ [cytosol] | several | - | - | -
FECRMUtex: Ferrichrome (minus Fe) secretion (to extracellular) | Ferrichrome minus Fe(III) [periplasm] + H+ [periplasm] => Ferrichrome minus Fe(III) [extracellular space] + H+ [cytosol] | several | - | - | -
FECRMexs: Ferrichrome Fe(III)-loading reaction (spontaneous) | Iron (Fe3+) + Ferrichrome minus Fe(III) => Ferrichrome | extracellular space | - | none (spontaneous) | -
FECRMR2: Ferrichrome reductase | 2 Ferrichrome + Reduced FMN => 2 Fe2+ + 2 Ferrichrome minus Fe(III) + FMN + 2 H+ | cytosol | - | - | -
FECRMR3: Ferrichrome reductase | 2 Ferrichrome + Reduced riboflavin => 2 Fe2+ + 2 Ferrichrome minus Fe(III) + 2 H+ + Riboflavin | cytosol | - | - | -
FEENTERabcpp: Fe-enterobactin transport via ABC system (periplasm) | ATP [cytosol] + Fe-enterobactin [periplasm] + H2O [cytosol] => ADP [cytosol] + Fe-enterobactin [cytosol] + H+ [cytosol] + Phosphate [cytosol] | several | 3.6.3.34 | fepB [ECDH10B_0552] and fepC [ECDH10B_0548] and fepD [ECDH10B_0550] and fepG [ECDH10B_0549] | -
ENTERES2: Enterochelin Esterase (Fe containing) | Fe-enterobactin + 3 H2O => 3 2,3-dihydroxybenzoylserine + Iron (Fe3+) + 3 H+ | cytosol | - | fes [ECDH10B_0544] | -
FEENTERR1: Fe-enterobactin reduction (Fe(III)-unloading) | FADH2 + 2 Fe-enterobactin => 2 Enterochelin + FAD + 2 Fe2+ + 2 H+ | cytosol | - | - | -
ENTERES: Enterochelin Esterase | Enterochelin + 3 H2O => 3 2,3-dihydroxybenzoylserine + 3 H+ | cytosol | 3.1.1 | fes [ECDH10B_0544] | -
ENTERH: Enterobactin hydrolase | Enterochelin + H2O => 2-3-dihydroxybenzoylserine trimer | cytosol | - | fes [ECDH10B_0544] | -
FEENTERR2: Fe-enterobactin reduction (Fe(III)-unloading) | 2 Fe-enterobactin + Reduced FMN => 2 Enterochelin + 2 Fe2+ + FMN + 2 H+ | cytosol | - | - | -
FEENTERR3: Fe-enterobactin reduction (Fe(III)-unloading) | 2 Fe-enterobactin + Reduced riboflavin => 2 Enterochelin + 2 Fe2+ + 2 H+ + Riboflavin | cytosol | - | - | -
FEENTERtex: Enterochelin transport (secretion periplasm) | Enterochelin [periplasm] + H+ [periplasm] => Enterochelin [extracellular space] + H+ [cytosol] | several | - | tolC [ECDH10B_3209] | -
FEENTERexs: Enterobactin Fe(III) binding (spontaneous) | Enterochelin + Iron (Fe3+) => Fe-enterobactin | extracellular space | - | none (spontaneous) | -
FEOXAMabcpp: Ferroxamine transport via ABC system (periplasm) | ATP [cytosol] + Generic ferrioxamine-Fe-III [periplasm] + H2O [cytosol] => ADP [cytosol] + Generic ferrioxamine-Fe-III [cytosol] + H+ [cytosol] + Phosphate [cytosol] | several | - | fhuB [ECDH10B_0133] and fhuC [ECDH10B_0131] and fhuD [ECDH10B_0132] | -
FEOXAMR1: Ferroxamine reductase | FADH2 + 2 Generic ferrioxamine-Fe-III => FAD + 2 Fe2+ + 2 Ferroxamine minus Fe(3) + 2 H+ | cytosol | - | fhuF [ECDH10B_4523] | -
FEOXAMUtpp: Ferroxamine (minus Fe3) secretion (to periplasm) | Ferroxamine minus Fe(3) [cytosol] + H+ [periplasm] => Ferroxamine minus Fe(3) [periplasm] + H+ [cytosol] | several | - | - | -
FEOXAMUtex: Ferroxamine (minus Fe3) secretion (to extracellular) | Ferroxamine minus Fe(3) [periplasm] + H+ [periplasm] => Ferroxamine minus Fe(3) [extracellular space] + H+ [cytosol] | several | - | - | -
FEOXAMexs: Ferroxamine Fe3-loading reaction (spontaneous) | Iron (Fe3+) + Ferroxamine minus Fe(3) => Generic ferrioxamine-Fe-III | extracellular space | - | none (spontaneous) | -
FEOXAMR2: Ferroxamine reductase | 2 Generic ferrioxamine-Fe-III + Reduced FMN => 2 Fe2+ + 2 Ferroxamine minus Fe(3) + FMN + 2 H+ | cytosol | - | fhuF [ECDH10B_4523] | -
FEOXAMR3: Ferroxamine reductase | 2 Generic ferrioxamine-Fe-III + Reduced riboflavin => 2 Fe2+ + 2 Ferroxamine minus Fe(3) + 2 H+ + Riboflavin | cytosol | - | fhuF [ECDH10B_4523] | -
H2SO: Hydrogen sulfide oxidation | Hydrogen sulfide + 2 O2 => 2 H+ + Sulfate | cytosol | - | - | -
HG2abcpp: Mercury (Hg+2) ABC transporter (periplasm) | ATP [cytosol] + H2O [cytosol] + Mercury charged 2 [cytosol] => ADP [cytosol] + H+ [cytosol] + Mercury charged 2 [periplasm] + Phosphate [cytosol] | several | - | zntA [ECDH10B_3643] | -
HG2t3pp: Mercury (Hg+2) transport out via proton antiport (periplasm) | H+ [periplasm] + Mercury charged 2 [cytosol] => H+ [cytosol] + Mercury charged 2 [periplasm] | several | - | fieF [ECDH10B_4104] | -
NAt3_1p5pp: Sodium proton antiporter (H:NA is 1.5) (periplasm) | 3 H+ [periplasm] + 2 Sodium [cytosol] => 3 H+ [cytosol] + 2 Sodium [periplasm] | several | - | nhaB [ECDH10B_1239] | -
MOBDabcpp: Molybdate transport via ABC system (periplasm) | ATP [cytosol] + H2O [cytosol] + Molybdate [periplasm] => ADP [cytosol] + H+ [cytosol] + Molybdate [cytosol] + Phosphate [cytosol] | several | 3.6.3.29 | (modA [ECDH10B_0831] and modB [ECDH10B_0832] and modC [ECDH10B_0833]) or (cysA [ECDH10B_2587] and cysU [ECDH10B_2589] and cysW [ECDH10B_2588] and sbp [ECDH10B_4106]) or (cysA [ECDH10B_2587] and cysP [ECDH10B_2590] and cysU [ECDH10B_2589] and cysW [ECDH10B_2588]) | -
NAt3_2pp: Sodium proton antiporter (H:NA is 2) (periplasm) | 2 H+ [periplasm] + Sodium [cytosol] => 2 H+ [cytosol] + Sodium [periplasm] | several | - | nhaA [ECDH10B_0020] | -
NAt3pp: Sodium transport out via proton antiport (cytoplasm to periplasm) | H+ [periplasm] + Sodium [cytosol] => H+ [cytosol] + Sodium [periplasm] | several | - | cmr [ECDH10B_0911] or chaA [ECDH10B_1275] | -
NH4tpp: Ammonia reversible transport (periplasm) | Ammonium [periplasm] <=> Ammonium [cytosol] | several | - | amtB [ECDH10B_0407] (can also be spontaneous) | -
N2Otpp: Nitrious oxide transport (diffusion) | Nitrous oxide [periplasm] <=> Nitrous oxide [cytosol] | several | - | none (spontaneous) | -
NOtpp: NO transport (diffusion) | Nitric oxide [periplasm] <=> Nitric oxide [cytosol] | several | - | none (spontaneous) | -
O2tpp: O2 transport via diffusion (periplasm) | O2 [periplasm] <=> O2 [cytosol] | several | - | none (spontaneous) | -
PIt2rpp: Phosphate reversible transport via symport (periplasm) | H+ [periplasm] + Phosphate [periplasm] <=> H+ [cytosol] + Phosphate [cytosol] | several | - | pitB [ECDH10B_3164] | -
PIuabcpp: Phosphate transport via ABC system (uptake, periplasm) | ATP [cytosol] + H2O [cytosol] + Phosphate [periplasm] => ADP [cytosol] + H+ [cytosol] + 2 Phosphate [cytosol] | several | 3.6.3.27 | pstA [ECDH10B_3913] and pstB [ECDH10B_3912] and pstC [ECDH10B_3914] and pstS [ECDH10B_3915] | -
MG2t3_2pp: Magnesium (Mg+2) transport in/out via proton antiport (periplasm) | 2 H+ [cytosol] + Magnesium [periplasm] <=> 2 H+ [periplasm] + Magnesium [cytosol] | several | - | - | -
MG2tpp: Magnesium (+2) transport in via diffusion | Magnesium [periplasm] => Magnesium [cytosol] | several | - | corA [ECDH10B_4007] | -
MG2uabcpp: Magnesium (Mg+2) ABC transporter (ubtake, periplasm) | ATP [cytosol] + H2O [cytosol] + Magnesium [periplasm] => ADP [cytosol] + H+ [cytosol] + Magnesium [cytosol] + Phosphate [cytosol] | several | 3.6.3.2 | mgtA [ECDH10B_4437] | -
SLNTtpp: Selenite transport via proton symport (periplasm) | H+ [periplasm] + Selenite [periplasm] => H+ [cytosol] + Selenite [cytosol] | several | - | cysA [ECDH10B_2587] and cysP [ECDH10B_2590] and cysU [ECDH10B_2589] and cysW [ECDH10B_2588] | -
SELGTHR: Selenate glutathione reductase | 4 Reduced glutathione + 2 H+ + Selenite => Selenodiglutathione + Oxidized glutathione + 3 H2O | cytosol | - | - | -
SELGTHR2: Selenate glutathione reductase II | Selenodiglutathione + H+ + NADPH => Glutathiolselenolate + Reduced glutathione + NADP+ | cytosol | - | - | -
SELGTHR3: Selenate glutathione reductase III | Glutathiolselenolate + NADPH => Reduced glutathione + NADP+ + Selenide | cytosol | - | - | -
ASR: Arsenate reductase | Arsenate + 2 Reduced glutathione => Arsenite + Oxidized glutathione + H2O | cytosol | 1.20.4.1 | arsC [ECDH10B_3679] and grxB [ECDH10B_1135] | -
SO2tpp: SO2 transport via diffusion (periplasm) | Sulfur dioxide [periplasm] <=> Sulfur dioxide [cytosol] | several | - | none (spontaneous) | -
SO4t2pp: Sulfate transport in via proton symport (periplasm to cytoplasm) | H+ [periplasm] + Sulfate [periplasm] => H+ [cytosol] + Sulfate [cytosol] | several | - | ychM [ECDH10B_1259] | -
SELtpp: Selenate transport via proton symport (periplasm) | 2 H+ [periplasm] + Selenate [periplasm] => 2 H+ [cytosol] + Selenate [cytosol] | several | - | cysA [ECDH10B_2587] and cysP [ECDH10B_2590] and cysU [ECDH10B_2589] and cysW [ECDH10B_2588] | -
SELR: Selenate reductase | Menaquinol 8 + Selenate => H2O + Menaquinone 8 + Selenite | cytosol | - | ynfE [ECDH10B_1720] and ynfF [ECDH10B_1721] and ynfG [ECDH10B_1722] and ynfH [ECDH10B_1723] | -
SULabcpp: Sulfate transport via ABC system (periplasm) | ATP [cytosol] + H2O [cytosol] + Sulfate [periplasm] => ADP [cytosol] + H+ [cytosol] + Phosphate [cytosol] + Sulfate [cytosol] | several | 3.6.3.25 | (cysA [ECDH10B_2587] and cysP [ECDH10B_2590] and cysU [ECDH10B_2589] and cysW [ECDH10B_2588]) or (modA [ECDH10B_0831] and modB [ECDH10B_0832] and modC [ECDH10B_0833]) or (cysA [ECDH10B_2587] and cysU [ECDH10B_2589] and cysW [ECDH10B_2588] and sbp [ECDH10B_4106]) | -
SALCHS4FEabcpp: Salmochelin S4 Fe III transport via ABC system periplasm | ATP [cytosol] + H2O [cytosol] + Salmochelin-S4-Fe-III [periplasm] => ADP [cytosol] + H+ [cytosol] + Phosphate [cytosol] + Salmochelin-S4-Fe-III [cytosol] | several | - | fepB [ECDH10B_0552] and fepC [ECDH10B_0548] and fepD [ECDH10B_0550] and fepG [ECDH10B_0549] | -
SALCHS4FEexs: Salmochelin S4 Fe III binding spontaneous | Iron (Fe3+) + Salmochelin-S4 => Salmochelin-S4-Fe-III | extracellular space | - | none (spontaneous) | -
TSULabcpp: Thiosulfate transport via ABC system (periplasm) | ATP [cytosol] + H2O [cytosol] + Thiosulfate [periplasm] => ADP [cytosol] + H+ [cytosol] + Phosphate [cytosol] + Thiosulfate [cytosol] | several | 3.6.3.25 | (cysA [ECDH10B_2587] and cysP [ECDH10B_2590] and cysU [ECDH10B_2589] and cysW [ECDH10B_2588]) or (cysA [ECDH10B_2587] and cysU [ECDH10B_2589] and cysW [ECDH10B_2588] and sbp [ECDH10B_4106]) | -
SALCHS2FEexs: Salmochelin s2 Fe III sequestration | Iron (Fe3+) + Salmochelin-S2 => Salmochelin-S2-Fe-III | extracellular space | - | none (spontaneous) | -
TUNGSabcpp: Tungstate transport via ABC system (periplasm) | ATP [cytosol] + H2O [cytosol] + Tungstate [periplasm] => ADP [cytosol] + H+ [cytosol] + Phosphate [cytosol] + Tungstate [cytosol] | several | 3.6.3.55 | modA [ECDH10B_0831] and modB [ECDH10B_0832] and modC [ECDH10B_0833] | -
SALCHS2FEabcpp: Salmochelin s2 Fe III transport via ABC system periplasm | ATP [cytosol] + H2O [cytosol] + Salmochelin-S2-Fe-III [periplasm] => ADP [cytosol] + H+ [cytosol] + Phosphate [cytosol] + Salmochelin-S2-Fe-III [cytosol] | several | - | fepB [ECDH10B_0552] and fepC [ECDH10B_0548] and fepD [ECDH10B_0550] and fepG [ECDH10B_0549] | -
CD2abcpp: Cadmium (Cd+2) ABC transporter (periplasm) | ATP [cytosol] + Cadmium [cytosol] + H2O [cytosol] => ADP [cytosol] + Cadmium [periplasm] + H+ [cytosol] + Phosphate [cytosol] | several | 3.6.3.46, 3.6.3.3 | zntA [ECDH10B_3643] | -
CD2tpp: Cadmium (+2) transport in via permease (no H+) | Cadmium [periplasm] => Cadmium [cytosol] | several | - | zupT [ECDH10B_3214] | -
CD2t3pp: Cadmium (Cd+2) transport out via proton antiport (periplasm) | Cadmium [cytosol] + H+ [periplasm] => Cadmium [periplasm] + H+ [cytosol] | several | - | fieF [ECDH10B_4104] or zitB [ECDH10B_0819] | -
COBALT2abcpp: Cobalt (Co+2) ABC transporter (periplasm) | ATP [cytosol] + Co2+ [cytosol] + H2O [cytosol] => ADP [cytosol] + Co2+ [periplasm] + H+ [cytosol] + Phosphate [cytosol] | several | - | zntA [ECDH10B_3643] | -
COBALT2tpp: Cobalt transport in via permease (no H+) | Co2+ [periplasm] => Co2+ [cytosol] | several | - | zupT [ECDH10B_3214] or corA [ECDH10B_4007] | -
COBALT2t3pp: Cobalt (Co+2) transport out via proton antiport (periplasm) | Co2+ [cytosol] + H+ [periplasm] => Co2+ [periplasm] + H+ [cytosol] | several | - | zitB [ECDH10B_0819] or fieF [ECDH10B_4104] | -
Kabcpp: Potassium ABC transporter (periplasm) | ATP [cytosol] + H2O [cytosol] + Potassium [periplasm] => ADP [cytosol] + H+ [cytosol] + Potassium [cytosol] + Phosphate [cytosol] | several | 3.6.3.10, 3.6.3.12 | kdpA [ECDH10B_0764] and kdpB [ECDH10B_0763] and kdpC [ECDH10B_0762] | -
Kt3pp: Potassium transport out via proton antiport (periplasm) | H+ [periplasm] + Potassium [cytosol] => H+ [cytosol] + Potassium [periplasm] | several | - | chaA [ECDH10B_1275] or cmr [ECDH10B_0911] or kefB [ECDH10B_3526] or kefC [ECDH10B_0048] | -
Kt2pp: Potassium transport in via proton symport (periplasm) | H+ [periplasm] + Potassium [periplasm] => H+ [cytosol] + Potassium [cytosol] | several | - | (sapD [ECDH10B_1408] and trkA and trkH [ECDH10B_4038]) or kch [ECDH10B_1312] or (sapD [ECDH10B_1408] and trkA and trkG [ECDH10B_1486]) or trkD [ECDH10B_3935] | -
MN2t3pp: Manganese (Mn+2) transport out via proton antiport (periplasm) | H+ [periplasm] + Manganese [cytosol] => H+ [cytosol] + Manganese [periplasm] | several | - | fieF [ECDH10B_4104] or zitB [ECDH10B_0819] | -
MN2tpp: Manganese transport in via permease (no H+) | Manganese [periplasm] => Manganese [cytosol] | several | - | zupT [ECDH10B_3214] | -
NI2abcpp: Nickle (Ni+2) ABC transporter (periplasm) | ATP [cytosol] + H2O [cytosol] + Nickel [cytosol] => ADP [cytosol] + H+ [cytosol] + Nickel [periplasm] + Phosphate [cytosol] | several | 3.6.3.24 | zntA [ECDH10B_3643] | -
NI2tpp: Nickel (+2) transport in via permease (no H+) | Nickel [periplasm] => Nickel [cytosol] | several | - | corA [ECDH10B_4007] | -
NI2t3pp: Nickle (Ni+2) transport out via proton antiport (periplasm) | H+ [periplasm] + Nickel [cytosol] => H+ [cytosol] + Nickel [periplasm] | several | - | fieF [ECDH10B_4104] or zitB [ECDH10B_0819] | -
NI2uabcpp: Nickel transport via ABC system (uptake, periplasm) | ATP [cytosol] + H2O [cytosol] + Nickel [periplasm] => ADP [cytosol] + H+ [cytosol] + Nickel [cytosol] + Phosphate [cytosol] | several | 3.6.3.24 | (nikA [ECDH10B_3650] and nikB [ECDH10B_3651] and nikC [ECDH10B_3652] and nikD [ECDH10B_3653] and nikE [ECDH10B_3654]) or mgtA [ECDH10B_4437] | -
NO2t2rpp: Nitrite transport in via proton symport, reversible (periplasm) | H+ [periplasm] + Nitrite [periplasm] <=> H+ [cytosol] + Nitrite [cytosol] | several | - | nirC [ECDH10B_3543] or narK [ECDH10B_1282] | -
NO3t7pp: Nitrate transport in via nitrite antiport (periplasm) | Nitrite [cytosol] + Nitrate [periplasm] => Nitrite [periplasm] + Nitrate [cytosol] | several | - | narK [ECDH10B_1282] | -
ZN2abcpp: Zinc (Zn+2) ABC transporter, efflux (periplasm) | ATP [cytosol] + H2O [cytosol] + Zinc [cytosol] => ADP [cytosol] + H+ [cytosol] + Phosphate [cytosol] + Zinc [periplasm] | several | 3.6.3.5 | zntA [ECDH10B_3643] | -
ZN2tpp: Zinc transport in via permease (no H+) | Zinc [periplasm] => Zinc [cytosol] | several | - | zupT [ECDH10B_3214] | -
ZN2t3pp: Zinc (Zn+2) transport out via proton antiport (periplasm) | H+ [periplasm] + Zinc [cytosol] => H+ [cytosol] + Zinc [periplasm] | several | - | fieF [ECDH10B_4104] or zitB [ECDH10B_0819] | -
ZNabcpp: Zinc (Zn+2) transport via ABC system (periplasm) | ATP [cytosol] + H2O [cytosol] + Zinc [periplasm] => ADP [cytosol] + H+ [cytosol] + Phosphate [cytosol] + Zinc [cytosol] | several | 3.6.3.5 | znuA [ECDH10B_1998] and znuB [ECDH10B_2000] and znuC [ECDH10B_1999] | -